Organism: Yersinia pseudotuberculosis serotype IB (strain PB1/+)

Member: Phosphate acyltransferase, gene plsX (YPTS_2562), UniProt B2K759, EC 2.3.1.274
  a fatty acyl-[ACP] + phosphate = an acyl phosphate + holo-[ACP] [RHEA:42292]
  Location: Cytoplasm
  Function: Catalyzes the reversible formation of acyl-phosphate (acyl-PO(4)) from acyl-[acyl-carrier-protein] (acyl-ACP). This enzyme utilizes acyl-ACP as fatty acyl donor, but not acyl-CoA.
  Evidence for the pathway: by sequence model
Member: Glycerol-3-phosphate acyltransferase, gene plsY (YPTS_3558), UniProt B2K2I2, EC 2.3.1.275
  an acyl phosphate + sn-glycerol 3-phosphate = a 1-acyl-sn-glycero-3-phosphate + phosphate [RHEA:34075]
  Location: Cell inner membrane; Multi-pass membrane protein
  Evidence for the pathway: by sequence model

Pathway: phospholipid metabolism (lipid metabolism) in Yersinia pseudotuberculosis serotype IB (strain PB1/+).
